MNXR195632: N-acetyl-D-glucosamine:oxygen 1-oxidoreductase

Reaction: N-acetyl-D-glucosamine + O2 + H2O = H(+) + N-acetyl-D-glucosaminate + H2O2
Mass and charge balanced.
Compounds:
- N-acetyl-D-glucosamine (MNXM1105935; chebi:506227), C8H15NO6, charge 0, SMILES CC(=O)N[C@H]1C(O)O[C@H](CO)[C@@H](O)[C@@H]1O
- O2 (MNXM735438; chebi:15379), O2, charge 0, SMILES O=O
- H2O (WATER; mnx:WATER), H2O, charge 0, SMILES [H]O[H]
- H(+) (MNXM1; mnx:PROTON), H, charge 1, SMILES [H+]
- N-acetyl-D-glucosaminate (MNXM2262; chebi:38439), C8H14NO7, charge -1, SMILES CC(=O)N[C@@H](C(=O)[O-])[C@@H](O)[C@H](O)[C@H](O)CO
- H2O2 (MNXM732620; chebi:16240), H2O2, charge 0, SMILES [H]OO[H]
EC numbers: 1.1.3.29 (N-acylhexosamine oxidase)

The same reaction in each source database:
- KEGG R01203 (N-acetyl-D-glucosamine:oxygen 1-oxidoreductase): N-Acetyl-D-glucosamine + Oxygen + H2O <=> N-Acetyl-D-glucosaminate + Hydrogen peroxide
- MetaCyc N-ACYLHEXOSAMINE-OXIDASE-RXN: N-acetyl-D-glucosamine + dioxygen + H2O => N-acetyl-D-glucosaminate + hydrogen peroxide + H+
- Rhea 13029: N-acetyl-D-glucosamine + O2 + H2O = N-acetyl-D-glucosaminate + H2O2 + H(+)
- ModelSEED rxn00894 (N-acetyl-D-glucosamine:oxygen 1-oxidoreductase; N-Acyl-D-hexosamine:oxygen 1-oxidoreductase; R01203): H2O + O2 + N-Acetyl-D-glucosamine = H2O2 + H+ + N-Acetyl-D-glucosaminate
